A KEGG ortholog group

Reactions catalysed
  Acetyl-CoA + GDP-4-amino-4,6-dideoxy-alpha-D-mannose <=> CoA + GDP-4-acetamido-4,6-dideoxy-alpha-D-mannose (R10514)

Pathways
  O-Antigen nucleotide sugar biosynthesis (map00541)
  Metabolic pathways (map01100)
  Biosynthesis of nucleotide sugars (map01250)

Modules
  GDP-D-Rha4NAc biosynthesis, GDP-Man => GDP-D-Rha4N => GDP-D-Rha4NAc (M01020)

Functional classification
  Enzymes > 2. Transferases > 2.3  Acyltransferases > 2.3.1  Transferring groups other than aminoacyl groups > 2.3.1.227  this ortholog

This ortholog is GDP-perosamine N-acetyltransferase.
KEGG ortholog K17939
Symbol: perB, wbdR
EC: 2.3.1.227

Cross-references
  COG: COG0110

References
  Albermann C and Beuttler H. Identification of the GDP-N-acetyl-d-perosamine producing enzymes from Escherichia coli O157:H7. FEBS Lett 582:479-84 (2008) doi:10.1016/j.febslet.2008.01.005
